RAB33A: pathway-derived functional interactions
Reactome functional interaction network. Organism: Homo sapiens.

RAB33A is acted on by [activation] TBC1D25.